Possible Caenorhabditis elegans genes, matched automatically to the figure's text: daf-36, hsd-1, strm-1, dhs-16, daf-9, daf-12

Caption: Biosynthetic pathway for various dafachronic acids based on current knowledge. Several additional steroids and enzymes may exist. Adapted from Mahanti et al. ().
Paper: The Role of Dafachronic Acid Signaling in Development and Longevity in Caenorhabditis elegans: Digging Deeper Using Cutting-Edge Analytical Chemistry. Hugo Aguilaniu, et al. Front Endocrinol (Lausanne). 2016;7:12. PMC4749721, F2
Pathway figure: Biosynthetic pathway for various dafachronic acids based on current knowledge
